Drug: Diethanolamine (NF)
KEGG drug D02337
Also called: Diolamine

[Properties]
* Formula: C4H11NO2
* Exact mass: 105.0790
* Mol weight: 105.14

[Efficacy]
* Pharmaceutic aid (alkalizing)

[Comment]
* Same as: C06772

[Cross-references]
* CAS: 111-42-2
* PubChem: 7849396
* LigandBox: D02337
* NIKKAJI: J808G
